Receptor: Nrcam
Organism: Rattus norvegicus
Protein name: Neuronal cell adhesion molecule

Ligands in cell-cell communication lists:
Cntn2 (Contactin-2): listed by ConnectomeDB2025; inferred from the human pair; PMID 12139915, 1720120, 8641271
Ncan (Neurocan core protein): listed by ConnectomeDB2025; inferred from the human pair; PMID 7513709
Nfasc (Neurofascin): listed by ConnectomeDB2025; PMID 8922386, 9321706
Sema6c (Semaphorin-6C): listed by ConnectomeDB2025; inferred from the human pair; PMID 22632726
Sema6d: listed by ConnectomeDB2025; inferred from the human pair; PMID 22632726